Phosphorus Metabolism (pathway)

ModelSEED model template for mycobacteria. Each reaction is followed by the functional roles that bring it into a model.

H2O + Glycerone-phosphate => Phosphate + Glycerone (rxn00743; conditional)
  requires: Alkaline phosphatase (EC 3.1.3.1)
H2O [inside] + ATP [inside] + Phosphate [outside] <=> ADP [inside] + 2 Phosphate [inside] + H+ [inside] (rxn05145; conditional)
  requires: Phosphate transport system permease protein PstC (TC 3.A.1.7.1) AND Phosphate transport ATP-binding protein PstB (TC 3.A.1.7.1) AND Phosphate transport system permease protein PstA (TC 3.A.1.7.1) AND Phosphate ABC transporter, periplasmic phosphate-binding protein PstS (TC 3.A.1.7.1)
Phosphate [inside] + H+ [inside] => Phosphate [outside] + H+ [outside] (rxn05312; conditional)
  requires: Probable low-affinity inorganic phosphate transporter OR Low-affinity inorganic phosphate transporter
PPi [inside] + H+ [inside] => PPi [outside] + H+ [outside] (rxn11268; conditional)
  requires: Probable low-affinity inorganic phosphate transporter OR Low-affinity inorganic phosphate transporter